Pathway: tetrahydrofolate interconversion
Organism: Lactococcus lactis subsp. lactis (strain IL1403) (Streptococcus lactis)

Class: One-carbon metabolism

Member: Formate--tetrahydrofolate ligase, gene fhs (LL0935), UniProt Q9CH07, EC 6.3.4.3
  (6S)-5,6,7,8-tetrahydrofolate + formate + ATP = (6R)-10-formyltetrahydrofolate + ADP + phosphate [RHEA:20221]
  Evidence for the pathway: by sequence model
Member: Bifunctional protein FolD, gene folD (LL0853), UniProt Q9CH85, EC 1.5.1.5, 3.5.4.9
  (6R)-5,10-methylene-5,6,7,8-tetrahydrofolate + NADP(+) = (6R)-5,10-methenyltetrahydrofolate + NADPH [RHEA:22812]
  (6R)-5,10-methenyltetrahydrofolate + H2O = (6R)-10-formyltetrahydrofolate + H(+) [RHEA:23700]
  Function: Catalyzes the oxidation of 5,10-methylenetetrahydrofolate to 5,10-methenyltetrahydrofolate and then the hydrolysis of 5,10-methenyltetrahydrofolate to 10-formyltetrahydrofolate.
  Evidence for the pathway: by sequence model
Member: Serine hydroxymethyltransferase, gene glyA (LL0601), UniProt Q9CHW7, EC 2.1.2.1
  (6R)-5,10-methylene-5,6,7,8-tetrahydrofolate + glycine + H2O = (6S)-5,6,7,8-tetrahydrofolate + L-serine [RHEA:15481]
  Cofactors: pyridoxal 5'-phosphate
  Location: Cytoplasm
  Evidence for the pathway: by sequence model
